Osmosensing histidine protein kinase SLN1 (SLN1, YIL147C, UniProt P39928); also called Osmolarity two-component system protein SLN1, Tyrosine phosphatase-dependent protein 2

Organism: Saccharomyces cerevisiae S288C
EC: 2.7.13.3
General function: protein autophosphorylation
Specific function: Histidine kinase that acts as a osmosensor at the plasma membrane. Part of the bifurcated SLN1-YPD1-SKN7/SSK1 two-component regulatory system, which controls activity of the HOG1 pathway and gene expression in response to changes in the osmolarity of the extracellular environment. Under normal osmotic conditions, the histidine kinase autophosphorylates His-576. This phosphate is subsequently transferred to Asp-1144, from where it is relayed to 'His-64' of the phosphorelay intermediate protein YPD1. Under high osmolarity conditions, the histidine kinase is no longer active.

Pathways
Stress-activated signalling pathways: high osmolarity (PW002516); Stress-activated signalling pathways: high osmolarity 1469654356 (PW002970); Stress-activated signalling pathways: high osmolarity test 1 (PW002773); Stress-activated signalling pathways: low osmolarity (PW002515)

Gene Ontology
Function: ATP binding; integral component of plasma membrane; plasma membrane; protein autophosphorylation; intracellular; osmosensor activity; histidine phosphotransfer kinase activity; phosphorelay response regulator activity; phosphorelay sensor kinase activity; protein histidine kinase activity; negative regulation of protein kinase activity; osmosensory signaling via phosphorelay pathway; peptidyl-histidine phosphorylation; metal ion binding